Reaction: NADH + 5alpha-Pregnan-17alpha-ol-3,20-dione + H(+) = 3alpha,17alpha-dihydroxy-5alpha-pregnan-20-one + NAD(+)
Mass and charge balanced.

The same reaction in each source database:
- KEGG: 5alpha-Pregnan-17alpha-ol-3,20-dione + NADH + H+ <=> 5alpha-Pregnane-3alpha,17alpha-diol-20-one + NAD+

Names: 5alpha-pregnane-3alpha,17alpha-diol-20-one:NAD+ oxidoreductase; 3alpha-(17beta)-hydroxysteroid dehydrogenase (NAD(+)); 3alpha-hydroxysteroid 3-dehydrogenase
EC numbers: 1.1.1.239 (3alpha-(17beta)-hydroxysteroid dehydrogenase (NAD(+))); 1.1.1.357 (3alpha-hydroxysteroid 3-dehydrogenase)
Source identifiers: KEGG R13216
MetaNetX MNXR199239
